VEGF secreted by tumor cells promotes neovascularization via downstream pathways including the MAPK signaling pathway, FAK pathway, PI3K/Akt pathway, and p38 MAP kinase pathway, it also directly promotes tumor cell proliferation
Molecular Network Basis of Invasive Pituitary Adenoma: A Review. Qi Yang, et al. Front Endocrinol (Lausanne). 2019;10:7. PMC6353782, F1

VEGF secreted by tumor cells promotes neovascularization via downstream pathways including the MAPK signaling pathway, FAK pathway, PI3K/Akt pathway, and p38 MAP kinase pathway, it also directly promotes tumor cell proliferation. IP3 pathway and VEGF-induced immune escape might be involved in invasiveness of the pituitary adenoma.

Possible Homo sapiens genes, matched automatically to the figure's text: AIMP2, TNF, MAPK1, MAPK3, MAPK11, MAPK12, MAPK13, MAPK14, MAPK8, MAPK9, MAPK10, PTK2, PIK3CA, PIK3CB, PIK3CD, PIK3CG, PIK3R3, PIK3R4, PIK3R5, PIK3R6, PIK3R1, PIK3R2, AKT1, AKT2, AKT3, VEGFA, VEGFB, VEGFC, VEGFD, PGF, CRK, GRAP2, AHSA1, POLDIP2
